POGZ (Homo sapiens): relations recorded in Comparative Toxicogenomics Database
Pathway Commons computed the links between genes from records about chemicals. Many just mean that two genes share a chemical or a treatment in the cited papers.

POGZ has its expression controlled by INS [PMID 28628672]; NOG [PMID 27188386].
POGZ has its state changed by AQP7 [PMID 11972053, 32406909]; AQP9 [PMID 11972053, 19341753, 32406909]; AS3MT [PMID 28537708, 32406909]; CTSL [PMID 23968587, 32406909]; GSTO1 [PMID 16930657, 32406909]; OGA; PNP [PMID 12928150, 19248796, 32406909]; SLCO1B1 [PMID 16479312, 32406909].
POGZ is affected by 2-palmitoylglycerol [PMID 37199045]; 3-isobutyl-1-methyl-7H-xanthine [PMID 28628672]; 3-methylcholanthrene [PMID 20348232]; CGP 52608 [PMID 28238834]; FR900359 [PMID 37730182]; N(alpha)-methyl-L-tryptophan [PMID 31054353]; Vincristine [PMID 23649840]; acrolein [PMID 32699268, 32845096]; aflatoxin B1 [PMID 27153756]; alpha-pinene [PMID 32699268]; aristolochic acid A [PMID 33212167]; arsenite(3-) [PMID 32406909]; atrazine [PMID 22378314]; bisphenol F [PMID 28628672]; cadmium atom [PMID 35301059]; caffeine [PMID 35688186]; copper(II) sulfate [PMID 19549813]; coumarin [PMID 35688186]; dexamethasone [PMID 28628672]; dicrotophos [PMID 28302478]; dorsomorphin [PMID 27188386]; doxorubicin [PMID 29803840]; enzyme inhibitor [PMID 23301498]; indometacin [PMID 28628672]; irinotecan [PMID 18927307].
POGZ is affected by ivermectin [PMID 32959892]; ozone [PMID 32699268, 32845096]; paracetamol [PMID 22230336]; potassium dichromate [PMID 23718831]; quercetin [PMID 35688186]; valproic acid [PMID 23179753, 24383497, 25979313, 26272509, 27188386, 28001369]; volatile organic compound [PMID 32699268].
POGZ is in a complex with AHR; G3BP1; RORA.